L-histidine biosynthesis in Jannaschia sp. (strain CCS1)

Class: Amino-acid biosynthesis

Sub-pathway: L-histidine from 5-phospho-alpha-D-ribose 1-diphosphate
Step 2 of 9: Phosphoribosyl-ATP pyrophosphatase, gene hisE (Jann_2796), UniProt Q28NJ9, EC 3.6.1.31
  1-(5-phospho-beta-D-ribosyl)-ATP + H2O = 1-(5-phospho-beta-D-ribosyl)-5'-AMP + diphosphate + H(+) [RHEA:22828]
  Location: Cytoplasm
  Evidence for the pathway: by sequence model
Step 3 of 9: Phosphoribosyl-AMP cyclohydrolase, gene hisI (Jann_2501), UniProt Q28PE4, EC 3.5.4.19
  1-(5-phospho-beta-D-ribosyl)-5'-AMP + H2O = 1-(5-phospho-beta-D-ribosyl)-5-[(5-phospho-beta-D-ribosylamino)methylideneamino]imidazole-4-carboxamide [RHEA:20049]
  Cofactors: Mg(2+), Zn(2+)
  Location: Cytoplasm
  Evidence for the pathway: by sequence model
Step 4 of 9: 1-(5-phosphoribosyl)-5-[(5-phosphoribosylamino)methylideneamino] imidazole-4-carboxamide isomerase, gene hisA (Jann_2792), UniProt Q28NK3, EC 5.3.1.16
  1-(5-phospho-beta-D-ribosyl)-5-[(5-phospho-beta-D-ribosylamino)methylideneamino]imidazole-4-carboxamide = 5-[(5-phospho-1-deoxy-D-ribulos-1-ylimino)methylamino]-1-(5-phospho-beta-D-ribosyl)imidazole-4-carboxamide [RHEA:15469]
  Location: Cytoplasm
  Evidence for the pathway: by sequence model
Step 5 of 9: Imidazole glycerol phosphate synthase subunit HisF, gene hisF (Jann_2795), UniProt Q28NK0, EC 4.3.2.10
  5-[(5-phospho-1-deoxy-D-ribulos-1-ylimino)methylamino]-1-(5-phospho-beta-D-ribosyl)imidazole-4-carboxamide + L-glutamine = D-erythro-1-(imidazol-4-yl)glycerol 3-phosphate + 5-amino-1-(5-phospho-beta-D-ribosyl)imidazole-4-carboxamide + L-glutamate + H(+) [RHEA:24793]
  Location: Cytoplasm
  Function: IGPS catalyzes the conversion of PRFAR and glutamine to IGP, AICAR and glutamate. The HisF subunit catalyzes the cyclization activity that produces IGP and AICAR from PRFAR using the ammonia provided by the HisH subunit.
  Evidence for the pathway: by sequence model
Step 6 of 9: Imidazoleglycerol-phosphate dehydratase, gene hisB (Jann_2788), UniProt Q28NK7, EC 4.2.1.19
  D-erythro-1-(imidazol-4-yl)glycerol 3-phosphate = 3-(imidazol-4-yl)-2-oxopropyl phosphate + H2O [RHEA:11040]
  Location: Cytoplasm
  Evidence for the pathway: by sequence model
Step 7 of 9: Histidinol-phosphate aminotransferase, gene hisC (Jann_1034), UniProt Q28TL1, EC 2.6.1.9
  L-histidinol phosphate + 2-oxoglutarate = 3-(imidazol-4-yl)-2-oxopropyl phosphate + L-glutamate [RHEA:23744]
  Cofactors: pyridoxal 5'-phosphate
  Evidence for the pathway: by sequence model
